SSC1 (SGD:S000003806)
Organism: Saccharomyces cerevisiae S288C
Type: Gene Ontology causal activity model

Annotated activities:
- SSC1 has ATP hydrolysis activity [PMID 11096111]
- SSC1 has enzyme regulator activity [PMID 10464305]
- SSC1 acts in protein refolding [PMID 16460754, PMID 9973563]
- SSC1 acts in mitochondrial protein quality control (part of response to misfolded protein) [PMID 41955108]
- SSC1 acts in protein import into mitochondrial matrix [PMID 10779357, PMID 8654364]
- SSC1 acts in protein unfolding [PMID 8408192]
Other statements:
- SSC1 (located in mitochondrial inner membrane) [PMID 7935837]
- SSC1 (located in mitochondrial nucleoid) [PMID 15692048]
- SSC1 (located in mitochondrion) [PMID 11914276]
- SSC1 (located in mitochondrion) [PMID 14576278]
- SSC1 (located in mitochondrion) [PMID 16823961]
- SSC1 (located in mitochondrion) [PMID 24769239]
- SSC1 (part of PAM complex, Tim23 associated import motor) [PMID 14517234]
- SSC1 (part of PAM complex, Tim23 associated import motor) [PMID 14638855]
- SSC1 (part of protein folding chaperone complex) [PMID 8943361]